UDP-3-O-(R-3-hydroxymyristoyl)-glucosamine N-acyltransferase 	 (UDP-3-O-acylglucosamine N-acyltransferase, lpxD, UniProt B7V7U2)

Organism: Pseudomonas aeruginosa LESB58
EC: 2.3.1.-
Copies in the complex: 3

Function
Catalyzes the N-acylation of UDP-3-O-acylglucosamine using 3-hydroxyacyl-ACP as the acyl donor. Is involved in the biosynthesis of lipid A, a phosphorylated glycolipid that anchors the lipopolysaccharide to the outer membrane of the cell.

Reactions catalysed
UDP-3-O-(3-hydroxymyristoyl)-α-D-glucosamine + (3R)-3-hydroxymyristoyl-[acp]  => Hydrogen Ion + a holo-[acyl-carrier protein] + UDP-2-N,3-O-bis[(3R)-3-hydroxytetradecanoyl]-α-D-glucosamine